Regulon: RafR regulon
Species: Bifidobacterium longum subsp. infantis ATCC 15697
Database: RegPrecise 3
Biological process: Raffinose utilization
Regulator family: ROK
Regulator locus tag: Blon_2459
Regulog: RafR - Bifidobacteriaceae
Regulator type: Transcription factor
Regulation mode: activator
Size: 4 genes in 2 operons
Method: comparative genomics reconstruction; positions are relative to the first gene's start codon

Regulated operons:
- rafB-rafC-rafD. Site: TTTATTGCGTTAATCACAAAATA at -152 (score 5.5). Genes: rafB (Blon_2458): Raffinose ABC transporter, substrate-binding protein; rafC (Blon_2457): Raffinose ABC transporter, permease protein 1; rafD (Blon_2456): Raffinose ABC transporter, permease protein 2.
- rafR. Site: TATTTTGTGATTAACGCAATAAA at -43 (score 5.5). Genes: rafR (Blon_2459): Raffinose utilization transcriptional regulator, ROK family.
